Regulator: PIP5K1C
Type: protein
Organism: Homo sapiens
Identifier: O60331
Protein name: Phosphatidylinositol 4-phosphate 5-kinase type-1 gamma

Targets:
PIP5K1C up-regulates the quantity of 1-phosphatidyl-1D-myo-inositol 4,5-bisphosphate(5-) (small molecule) by chemical modification. PMID 9367159
PIP5K1C up-regulates the quantity of ADP(3-) (small molecule) by chemical modification. PMID 9367159
PIP5K1C down-regulates the activity of 1-phosphatidyl-1D-myo-inositol 4-phosphate(3-) (small molecule) by chemical modification. PMID 9367159
PIP5K1C down-regulates the activity of ATP(4-) (small molecule) by chemical modification. PMID 9367159